A compound

Properties
- Formula: C6H14NO2S. Cl
- Exact mass: 199.0434
- Mol weight: 199.70

This compound is Methylmethionine sulfonium salt.
KEGG compound C04078
Also called: Methylmethionine sulfonium chloride; Vitamin U

Comment
- Same as: D00177

Cross-references
- CAS: 1115-84-0
- PubChem: 6772
- ChEBI: 6884
- J-GLOBAL: J246.885I
